Creb3 (MGI:MGI:99946)
GO-CAM causal activity model. Organism: Mus musculus.

Annotated activities:
- Creb3 has sequence-specific DNA binding [direct assay: PMID 8112612]